Organism: Zea mays
Source: GreenCells
Tissue: seedling

Published markers (3):
- Zm00001d009608:  -; https://doi.org/10.1016/j.cell.2021.04.014
- Zm00001d010520:  -; https://doi.org/10.1016/j.cell.2021.04.014
- Zm00001d038366:  -; https://doi.org/10.1016/j.cell.2021.04.014

Cell type: Epidermis, seedling
